Organism: Rattus norvegicus
Source: CORUM 5.0

Subunits:
- Pard3
- Prkcz
- Tiam1

Complex: Par3-Prkcz-Tiam1 complex